Ortholog: 23S rRNA pseudouridine2604 synthase
KEGG ortholog K06182
Symbol: rluF
EC: 5.4.99.21

## Functional classification
- KEGG Orthology (KO) > Brite Hierarchies > Protein families: genetic information processing > Ribosome biogenesis
- Enzymes > 5. Isomerases > 5.4  Intramolecular transferases > 5.4.99  Transferring other groups > 5.4.99.21  23S rRNA pseudouridine2604 synthase
- Ribosome biogenesis > Prokaryotic type > rRNA modification factors > 23S rRNA modification factors

## Genes in model organisms
- Escherichia coli K-12 MG1655: rluF
- Pseudomonas aeruginosa PAO1: PA1110

## Cross-references
- COG: COG1187
- GO: 0009982

## References
- Del Campo M et al. Identification and site of action of the remaining four putative pseudouridine synthases in Escherichia coli. RNA 7:1603-15 (2001) doi:10.1017/S1355838201010184
